Mfap3l
Organism: Mus musculus
Protein name: Microfibrillar-associated protein 3-like

Ligands in cell-cell communication lists:
- Pi16 (Peptidase inhibitor 16): listed by LIANA mouse consensus